# proteinase activated thrombin 7tm a
Organism: Homo sapiens
Source: HPMR, functional category of intercellular communication
Parent category: receptor

Members (4):
- F2R, F2RL1, F2RL2, F2RL3